NADH dehydrogenase [ubiquinone] 1 beta subcomplex subunit 5, mitochondrial (gene NDUFB5, UniProt O43674, HMDBP00163, locus 3q26.33); also called CI-SGDH, Complex I-SGDH, NADH-ubiquinone oxidoreductase SGDH subunit

Organism: Homo sapiens
Type: enzyme
Location: Single-pass membrane protein; Mitochondrion inner membrane; Matrix side
General function: Involved in NADH dehydrogenase (ubiquinone) activity
Specific function: Accessory subunit of the mitochondrial membrane respiratory chain NADH dehydrogenase (Complex I), that is believed not to be involved in catalysis. Complex I functions in the transfer of electrons from NADH to the respiratory chain. The immediate electron acceptor for the enzyme is believed to be ubiquinone
Domains: NDUF_B5 (PF09781)

Associated metabolites
NADH; Sulfide; Fe2+; NAD; FAD; QH2; Ubiquinone-1; Ubiquinone-2

References
PMID 15489334, PMID 12611891, PMID 9425316